Pathway figure: MAP kinase pathway and thyroid carcinoma
Paper: Molecular Pathogenesis and Targeted Therapies in Well-Differentiated Thyroid Carcinoma. Jung Guk Kim. Endocrinol Metab (Seoul). 2014 Sep;29(3):211-216. PMC4192816, F1

Caption: MAP kinase pathway and thyroid carcinoma. RTK, receptor tyrosine kinase; TRK, tropomyosin-receptor-kinase; RAS, rat sarcoma; RET/PTC, rearranged during transfection/papillary thyroid cancer; BRAF, v-raf murine sarcoma viral oncogene homolog B1; MEK, mitogen-activated protein kinase; ERK, extracellular signal-related kinase.
